peroxisome proliferator activated receptor promoter demethylation leads to Increased, Fatty acid influx
Key event relationship 1659, AOP-Wiki
Upstream event: peroxisome proliferator activated receptor promoter demethylation
Downstream event: Increased, Fatty acid influx

Part of:
- NR1I3 (CAR) suppression leading to hepatic steatosis (AOP 58)